EC 5.4.99.53: marneral synthase (BRENDA)
Reaction: (3S)-2,3-epoxy-2,3-dihydrosqualene = marneral
Class: Isomerases > Intramolecular transferases > Transferring other groups
Synonyms: At5g42600, marneral synthase 1, MRN1
MetaCyc pathways: marneral biosynthesis

Protein in Arabidopsis thaliana: studied in [Shibuya 2007, Xiong 2006]; MRN1 (Q9FJV8) [Go 2012, Loeschcke 2017]
Natural substrates and products in Arabidopsis thaliana: (3S)-2,3-epoxy-2,3-dihydrosqualene -> marneral [Loeschcke 2017]
Substrates and products in Arabidopsis thaliana: (3S)-2,3-epoxy-2,3-dihydrosqualene -> marneral [Shibuya 2007, Xiong 2006]
Function in Arabidopsis thaliana: malfunction (an Arabidopsis mrn1 knock-out mutant shows round-shaped leaves and late flowering is isolated under long-day conditions. The late-flowering phenotype is much more severe under short-day conditions than under longday conditions. The mrn1 mutant displays aberrant seed morphology, a low germination rate, and root growth retardation. Mrn1 mutant shows a delayed embryo development) [Go 2012]; physiological function (the OSC MRN1 from Arabidopsis thaliana catalyzes the formation of the seco-triterpene marneral via an unusual chair-boat substrate conformation, resulting in a further atypical, monocyclic triterpenoid structure, LC-MS analysis) [Loeschcke 2017]
Expression in Arabidopsis thaliana: up-regulated (MRN1 gene is specifically expressed in shoot and root apical meristems and is induced by osmotic stress and abscisic acid) [Go 2012]
Localisation in Arabidopsis thaliana: endoplasmic reticulum [Go 2012]
Source tissue in Arabidopsis thaliana: root (MRN1 gene is specifically expressed in shoot and root apical meristems and induced by osmotic stress and abscisic acid) [Go 2012]; shoot (MRN1 gene is specifically expressed in shoot and root apical meristems and induced by osmotic stress and abscisic acid) [Go 2012]
Variants in Arabidopsis thaliana: 2,3-oxidosqualene production is implemented and subsequently combined with different cyclization reactions catalyzed by the representative oxidosqualene cyclases CAS1 (cycloartenol synthase), LUP1 (lupeol synthase), THAS1 (thalianol synthase) and MRN1 (marneral synthase), derived from model plant Arabidopsis thaliana, in the two alternative hosts for biosynthesis of cyclic plant triterpenes, the metabolically versatile photosynthetic alpha-proteobacterium Rhodobacter capsulatus strain SB1003 and cyanobacterium Synechocystis sp. PCC 6803, triterpene pathway design, overview. While successful accumulation of 2,3-oxidosqualene can be detected by LC-MS analysis in both hosts, cyclase expression results in differential production profiles. CAS1 catalyzes conversion to only cycloartenol, but expression of LUP1 yields lupeol and a triterpenoid matching an oxidation product of lupeol, in both hosts. In contrast, THAS1 expression does not lead to cyclic product formation in either host, whereas MRN1-dependent production of marnerol and hydroxymarnerol is observed in Synechocystis but not in Rhodobacter capsulatus. 2,3-Oxidosqualene cyclization in heterologous phototrophic bacteria is basically feasible but efficient conversion depends on both the respective cyclase enzyme and individual host properties [Loeschcke 2017]
Cloning in Arabidopsis thaliana: gene MRN1, recombinant expression in Rhodobacter capsulatus strain SB1003. and Synechocystis sp. PCC 6803 using promoters Pnif and PcoaT, coexpression with CAS1, LUP1, and THAS1. Subcloning in Saccharomyces cerevisiae strain GIL77, both marnerol and the putative hydroxymarnerol are detected in the reference yeast strain expressing MRN1. Isolation of triterpenes, while cycloartenol and lupeol represent typical plant triterpenes with tetracyclic plant sterol and pentacyclic plant triterpene scaffolds, respectively, thalianol and marneral exhibit more unusual tri- and monocyclic structures [Loeschcke 2017]
Names used in Arabidopsis thaliana: At5g42600 [Shibuya 2007]; MRN1 [Xiong 2006, Go 2012, Loeschcke 2017]; marneral synthase 1 [Go 2012]; At5g42600 (locus name) [Loeschcke 2017]

References:
[Shibuya 2007] Shibuya, M.; Xiang, T.; Katsube, Y.; Otsuka, M.; Zhang, H.; Ebizuka, Y. Origin of structural diversity in natural triterpenes: direct synthesis of seco-triterpene skeletons by oxidosqualene cyclase (2007), J. Am. Chem. Soc., 129, 1450-1455.
[Xiong 2006] Xiong, Q.; Wilson, W.; Matsuda, S. An Arabidopsis oxidosqualene cyclase catalyzes iridal skeleton formation by grob fragmentation (2006), Angew. Chem., 45, 1285-1288.
[Go 2012] Go, Y.S.; Lee, S.B.; Kim, H.J.; Kim, J.; Park, H.Y.; Kim, J.K.; Shibata, K.; Yokota, T.; Ohyama, K.; Muranaka, T.; Arseniyadis, S.; Suh, M.C. Identification of marneral synthase, which is critical for growth and development in Arabidopsis (2012), Plant J., 72, 791-804.
[Loeschcke 2017] Loeschcke, A.; Dienst, D.; Wewer, V.; Hage-Huelsmann, J.; Dietsch, M.; Kranz-Finger, S.; Hueren, V.; Metzger, S.; Urlacher, V.B.; Gigolashvili, T.; Kopriva, S.; Axmann, I.M.; Drepper, T.; Jaeger, K.E. The photosynthetic bacteria Rhodobacter capsulatus and Synechocystis sp. PCC 6803 as new hosts for cyclic plant triterpene biosynthesis (2017), PLoS ONE, 12, e0189816 .